# Proto-oncogene tyrosine-protein kinase Src SRC (Proto-oncogene tyrosine-protein kinase Src, SRC, UniProt P12931)

Organism: Homo sapiens
EC: 2.7.10.2

## Reactions it takes part in
cAMP-dependent protein kinase catalytic subunit alpha  PRKACA => Proto-oncogene tyrosine-protein kinase Src SRC
Proto-oncogene tyrosine-protein kinase Src SRC => hypoxia-inducible factor-1α

## Regulation
Proto-oncogene tyrosine-protein kinase Src SRC inhibits (-) Caspase-3

## Function
ATP + a [protein]-L-tyrosine = ADP + a [protein]-L-tyrosine phosphate